A drug

Properties:
* Formula: Li
* Exact mass: 7.0160
* Mol weight: 6.97

Efficacy:
* Antimanic

The drug described above: Lithium
KEGG drug D08133
Also called: Normothymin-E (TN)

Classification:
* Anatomical Therapeutic Chemical (ATC) classification > N NERVOUS SYSTEM > N05 PSYCHOLEPTICS > N05A ANTIPSYCHOTICS > N05AN Lithium > N05AN01 Lithium

Comment:
* Same as: C15473
* ATC code: N05AN01
* Chemical structure group: DG00903
* Product (DG00903): D00801<JP/US> D04749<US>

Cross-references:
* CAS: 7439-93-2
* PubChem: 96024823
* NIKKAJI: J3.098H
